# CERK, ceramide kinase (Macaca mulatta)

Lipid-related gene in the LIPID MAPS Proteome Database (LMP013912). Gene ID 714480. UniProt F6YJV6.

Alternate names: ceramide kinase;
Map Location: chromosome:10
KEGG pathways: Sphingolipid metabolism
GO function: ceramide kinase activity (IEA); diacylglycerol kinase activity (IEA); magnesium ion binding (IEA); NAD+ kinase activity (IEA)
GO process: protein kinase C-activating G-protein coupled receptor signaling pathway (IEA)
GO component: integral component of membrane (IEA); mitochondrion (IEA)
Domains: ATP-NAD kinase-like domain; Diacylglycerol kinase, catalytic domain; Pleckstrin homology domain